GABARAPL2: innate immunity interactions
Curated in InnateDB. Organism: Homo sapiens.

- APP physically associates with GABARAPL2 (physical association). protein array, PMID 21832049
- ARG1 physically associates with GABARAPL2 (physical association). anti tag coimmunoprecipitation, epithelial cell, embryonic kidney cell line, PMID 20562859
- NUP62 (P62) physically associates with GABARAPL2 (physical association). coimmunoprecipitation, epithelial cell, uterine cervix, PMID 17580304
- VDR physically associates with GABARAPL2 (physical association). two hybrid, PMID 15604093